Cellular roles of Anthrax toxin
Signed pathway graph from NCI-PID. Organism: Homo sapiens.
Genes (15): CALM1, CASP1, DEFA1B, IL18, IL1B, MAP2K1, MAP2K2, MAP2K3, MAP2K4, MAP2K6, MAP2K7, NLRP1, PGR, TNF, VCAM1

Epigallocatechin-3-gallate (EGCG) activates or gives rise to (+) Lethal factor
Epigallocatechin-3-gallate (EGCG) inhibits (-) MKK3 fragments; MEK2 fragments
LPS activates transcription of (+) TNF; NO
LPS promotes (+) apoptosis (process)
Protective Antigen (PA) activates or gives rise to (+) PA20 30-196; PA63 197-764
Furin or Furin like Endopeptidase activates or gives rise to (+) PA63 197-764
PA/Cellular Receptors is a complex of PA Cellular Receptors, Protective Antigen (PA)
PA20 30-196 is released or formed from PA/Cellular Receptors
PA20 30-196 inhibits (-) Channel
ATP activates or gives rise to (+) cAMP
CALM1 activates or gives rise to (+) cAMP
Ca2+ activates or gives rise to (+) cAMP
ERK1-2 activates or gives rise to (+) ERK1-2-active
IL12p70 promotes (+) cell killing (process)
LOC728358 activates or gives rise to (+) Lethal factor
MAP2K1 activates or gives rise to (+) MEK1 fragments
MAP2K2 activates or gives rise to (+) MEK2 fragments
MAP2K3 activates or gives rise to (+) MKK3 fragments
MAP2K4 activates or gives rise to (+) MKK4 fragments
MAP2K6 activates or gives rise to (+) MKK6 fragments
MAP2K7 activates or gives rise to (+) MKK7 fragments
Peptidoglycan promotes (+) necrosis (process)
Polyglutamate promotes (+) necrosis (process)
Channel is a complex of intracellular pH reduction, Furin or Furin like Endopeptidase, PA Cellular Receptors, PA63 197-764, Channel, Lethal factor (3 molecules), Edema factor (3 molecules), PA/Cellular Receptors
Edema toxin (unfolded) is a complex of Channel, Lethal factor (3 molecules), Edema factor (3 molecules)
Lethal toxin (unfolded) is a complex of Channel, Lethal factor (3 molecules), Edema factor (3 molecules)
Edema factor is released or formed from Channel, Lethal toxin (unfolded), Edema toxin (unfolded)
Edema factor activates or gives rise to (+) cAMP
Edema factor promotes (+) cell killing (process)
cAMP promotes (+) negative regulation of phagocytosis (process); platelet activation (process)
Lethal factor is released or formed from Lethal toxin (unfolded), Edema toxin (unfolded)
Lethal factor activates or gives rise to (+) MEK1 fragments; MKK3 fragments; MEK2 fragments; MKK6 fragments; ERK1-2-active; MKK4 fragments; MKK7 fragments; Estrogen receptor alpha; PGR; Glucocorticoid Receptor; VCAM1; NLRP1
Lethal factor promotes (+) apoptosis (process); cell killing (process); necrosis (process); negative regulation of myeloid dendritic cell antigen processing and presentation (process); negative regulation of macrophage activation (process)
Lethal factor suppresses (-) regulation of endothelial cell proliferation (process)
Caspase 1 (tetramer) is a complex of NLRP1, Lethal factor, CASP1
Caspase 1 (tetramer) activates or gives rise to (+) IL18; IL1B
IL1B activates or gives rise to (+) IL1B
IL18 activates or gives rise to (+) IL18
Glucocorticoid Receptor suppresses (-) inflammatory response (process)
MKK7 fragments suppresses (-) MAPKKK cascade (process)
MKK4 fragments suppresses (-) MAPKKK cascade (process)
ERK1-2-active promotes (+) macrophage activation (process)
MKK6 fragments suppresses (-) MAPKKK cascade (process)
MEK2 fragments suppresses (-) MAPKKK cascade (process)
MKK3 fragments represses transcription of (-) TNF; NO
MKK3 fragments suppresses (-) MAPKKK cascade (process)
TNF activates or gives rise to (+) VCAM1
TNF promotes (+) cell killing (process)
VCAM1 promotes (+) monocyte activation (process)
MEK1 fragments suppresses (-) MAPKKK cascade (process)